Manidipine
KEGG drug group DG00324

[Class]
  Cardiovascular agent
  DG01575  Calcium channel blocker
  DG01496  Calcium channel L type blocker
  DG03231  Antihypertensive
  DG01928  Dihydropyridine calcium channel blocker
  Metabolizing enzyme substrate
  DG01633  CYP3A/CYP3A4 substrate
  DG02913  CYP3A4 substrate

[Members]
  D08155  Manidipine (INN)
  D01553  Manidipine hydrochloride (JP19)  <JP>

[Comment]
  ATC code: C08CA11
